# Galactosyl transferase CpsE (gene CPSE, UniProt Q9AFI0, HMDBP14341)

Organism: Streptococcus agalactiae 2603V/R
EC: 2.7.8.-
Specific function: Galactosyl transferase is essential for the assembly of the group B streptococci (GBS) type III capsular polysaccharide. May be involved in the formation of either or both galactosidic bonds by catalyzing the addition of galactose to an oligosaccharide precursor or to a lipid intermediate. Type III capsular polysaccharide consists of a linear backbone with short side chains ending in residues of N-acetylneuraminic acid or sialic acid. The presence of sialic acid on the surface of the organism inhibits activation of the alternative pathway of complement and is thought to be an important element in the virulence function of the capsule (By similarity).
Domains: Bac_transf (PF02397)

## Gene Ontology
Biological process: polysaccharide biosynthetic process; pathogenesis
Cellular component: plasma membrane; integral to membrane
Molecular function: transferase activity

## References
PMID 12200547, PMID 11773119